A KEGG ortholog group

Functional classification:
* KEGG Orthology (KO) > Brite Hierarchies > Protein families: metabolism > Cytochrome P450
* Cytochrome P450 > Cytochrome P450, animal type > CYP2 family

Name of this ortholog: cytochrome P450 family 2 subfamily H
KEGG ortholog K17853
Symbol: CYP2H

References:
* Hobbs AA et al. The cDNA and protein sequence of a phenobarbital-induced chicken cytochrome P-450. J Biol Chem 261:9444-9 (1986) PMID:2424910
* Sueyoshi T and Negishi M. Phenobarbital response elements of cytochrome P450 genes and nuclear receptors. Annu Rev Pharmacol Toxicol 41:123-43 (2001) doi:10.1146/annurev.pharmtox.41.1.123
* Nelson DR et al. The P450 superfamily: update on new sequences, gene mapping, accession numbers, early trivial names of enzymes, and nomenclature. DNA Cell Biol 12:1-51 (1993) PMID:7678494
